A lipid-related gene of Saccharomyces cerevisiae S288c (LIPID MAPS Proteome Database).

EC Number: 2.3.1.84
Biophysicochemical Properties: pH dependence: Optimum pH is 8.; Temperature dependence: Optimum temperature is 25 degrees Celsius.;
Catalytic Activity: Acetyl-CoA + an alcohol = CoA + an acetyl ester.
Enzyme Regulation: Found to be inhibited by cadmium, copper, zinc and mercurium divalent cations and sulfhydryl reagents. Inhibited by the addition of unsaturated fatty acids to the culture.
Function: Catalyzes the esterification of isoamyl alcohol and various other alcohols by acetyl-CoA.
Induction: Repressed under aerobic conditions.
Similarity: To yeast ATF2. {ECO:0000305}.
Subcellular Location: Membrane; Peripheral membrane protein.
GO function: alcohol O-acetyltransferase activity (IDA)
GO process: acetate ester metabolic process (IMP); alcohol metabolic process (IEA); fermentation (IMP)
GO component: lipid particle (IDA); membrane (IEA)
Domains: Alcohol acetyltransferase

The entry described above is ATF1, Atf1p (Saccharomyces cerevisiae S288c).